fucosterol
Rattus norvegicus, Comparative Toxicogenomics Database, MeSH C015896

Effects on cell and tissue processes:
- [Saccharin affects metabolic process] which results in increased abundance of fucosterol, in Feces (PMID 35588986)
